A drug group

Class:
Neuropsychiatric agent
DG02030  Anesthetics
DG02027  General anesthetics
DG02026  Opioid anesthetics
Analgesic
DG01984  Opioid analgesics

Name of this drug group: Anileridine
KEGG drug group DG00794

Members:
D02941  Anileridine (USP/INN)
D02942  Anileridine hydrochloride (USP)

Comment:
ATC code: N01AH05
